MNXR122237: acyl-lipid (n+3)-(Z)-desaturase (ferredoxin)

Reaction: 2 a reduced ferredoxin [iron-sulfur] cluster + 2 H(+) + O2 + 1-(9Z-octadecenoyl)-2-(7Z,10Z,13Z-hexadecatrienoyl)-3-beta-D-galactosyl-sn-glycerol = 2 an oxidized ferredoxin [iron-sulfur] cluster + 1-(9Z,12Z-octadecadienoyl)-2-(7Z,10Z,13Z-hexadecatrienoyl)-3-beta-D-galactosyl-sn-glycerol + 2 H2O
Mass and charge balanced.
Compounds:
- a reduced ferredoxin [iron-sulfur] cluster (MNXM169; metacycM:Reduced-ferredoxins), Fe2S2*8, charge 1, SMILES [*][*][Fe+2]1([*][*])[S-2][Fe+3]([*][*])([*][*])[S-2]1
- H(+) (MNXM1; mnx:PROTON), H, charge 1, SMILES [H+]
- O2 (MNXM735438; chebi:15379), O2, charge 0, SMILES O=O
- 1-(9Z-octadecenoyl)-2-(7Z,10Z,13Z-hexadecatrienoyl)-3-beta-D-galactosyl-sn-glycerol (MNXM9559; chebi:136794), C43H74O10, charge 0, SMILES CC/C=C\C/C=C\C/C=C\CCCCCC(=O)O[C@H](COC(=O)CCCCCCC/C=C\CCCCCCCC)CO[C@@H]1O[C@H](CO)[C@H](O)[C@H](O)[C@H]1O
- an oxidized ferredoxin [iron-sulfur] cluster (MNXM178; metacycM:Oxidized-ferredoxins), Fe2S2*8, charge 2, SMILES [*][*][Fe+3]1([*][*])[S-2][Fe+3]([*][*])([*][*])[S-2]1
- 1-(9Z,12Z-octadecadienoyl)-2-(7Z,10Z,13Z-hexadecatrienoyl)-3-beta-D-galactosyl-sn-glycerol (MNXM7976; slm:000500534), C43H72O10, charge 0, SMILES CC/C=C\C/C=C\C/C=C\CCCCCC(=O)O[C@H](COC(=O)CCCCCCC/C=C\C/C=C\CCCCC)CO[C@@H]1O[C@H](CO)[C@H](O)[C@H](O)[C@H]1O
- H2O (WATER; mnx:WATER), H2O, charge 0, SMILES [H]O[H]
EC numbers: 1.14.19.23 (acyl-lipid (n+3)-(Z)-desaturase (ferredoxin))

The same reaction in each source database:
- MetaCyc RXN-8300: 1-18:1-2-16:3-monogalactosyldiacylglycerol + dioxygen + 2 a reduced ferredoxin [iron-sulfur] cluster + 2 H+ => 1-18:2-2-16:3-monogalactosyldiacylglycerol + 2 H2O + 2 an oxidized ferredoxin [iron-sulfur] cluster
